An enzyme

[Reaction]
  Hydrolysis of four peptide bonds in the viral precursor polyprotein, commonly with Asp or Glu in the P6 position, Cys or Thr in P1 and Ser or Ala in P1'

The enzyme described above: hepacivirin
EC 3.4.21.98
Class: Hydrolases > Acting on peptide bonds (peptidases) > Serine endopeptidases
Also called: Cpro-2; hepatitis C virus NS3 serine proteinase; NS3-4A serine proteinase complex

[Comment]
  Encoded by the genome of the viruses of the hepatitis C group, and contributes to the maturation of the precursor polyproteins. The enzyme is greatly activated by binding of the 54-residue NS4A 'cofactor' protein also derived from the viral polyprotein. Type example of peptidase family S29. The crystallographic structure shows a chymotrypsin-like fold.

[Orthologs]
  Hepatitis C virus serine protease / helicase NS3 (NS3, K22273)

[History]
  EC 3.4.21.98 created 2000

[References]
  Kim JL et al. Crystal structure of the hepatitis C virus NS3 protease domain complexed with a synthetic NS4A cofactor peptide. Cell 87:343-55 (1996) PMID:8861917
  Rice CM. Hepatitis C virus polyprotein peptidase. In: Barrett AJ, Rawlings ND, Woessner JF (eds). Handbook of Proteolytic Enzymes. London: Academic Press; 1998. p. 272-277.
